Organism: Pseudomonas aeruginosa PAO1
General function: Involved in NADH dehydrogenase (ubiquinone) activity
Specific function: NDH-1 shuttles electrons from NADH, via FMN and iron- sulfur (Fe-S) centers, to quinones in the respiratory chain. The immediate electron acceptor for the enzyme in this species is believed to be ubiquinone. Couples the redox reaction to proton translocation (for every two electrons transferred, four hydrogen ions are translocated across the cytoplasmic membrane), and thus conserves the redox energy in a proton gradient

Reactions:
Ubiquinol-8 + Acceptor <=> Ubiquinone-1 + Reduced acceptor
"a menaquinone" + 4 Hydrogen ion + NADH => "a menaquinol" + NAD
4 Hydrogen ion + NADH + "a menaquinone" => NAD + "a menaquinol"
NADH + Hydrogen ion + ETR-Quinones => NAD+ + ETR-Quinols

Metabolites:
2-Demethylmenaquinol 8; 2-Demethylmenaquinone 8; Hydrogen ion; Hydroquinone; Menaquinol 8; NAD; NADH; Quinone; Ubiquinol-1; Ubiquinol-8; Ubiquinone-1; Ubiquinone-8

Gene Ontology:
Function: 4 iron, 4 sulfur cluster binding; binding; catalytic activity; FMN binding; iron-sulfur cluster binding; metal cluster binding; NAD or NADH binding; NADH dehydrogenase (quinone) activity; NADH dehydrogenase (ubiquinone) activity; NADH dehydrogenase activity; nucleotide binding; oxidoreductase activity; oxidoreductase activity, acting on NADH or NADPH
Process: metabolic process; oxidation reduction

Protein: NADH-quinone oxidoreductase subunit F (nuoF, PA2641); also called NADH dehydrogenase I subunit F, NDH-1 subunit F, NUO6